MNXR193273: beta-ketoacyl-[acyl-carrier-protein] synthase II

Reaction: a (10S)-10-methyl-3-oxododecanoyl-[acp] + CO2 + a soluble [acyl-carrier protein] = an (8S)-8-methyldecanoyl-[acyl-carrier protein] + H(+) + a malonyl-[acp]
Mass and charge balanced.
Compounds:
- a (10S)-10-methyl-3-oxododecanoyl-[acp] (MNXM1133773; metacycM:10-Methyl-3-Oxododecanoyl-ACPs), C27H47N3O10PS*2, charge -1, SMILES [*]N[C@@H](COP(=O)([O-])OCC(C)(C)[C@@H](O)C(=O)NCCC(=O)NCCSC(=O)CC(=O)CCCCCC[C@@H](C)CC)C([*])=O
- CO2 (MNXM13; chebi:16526), CO2, charge 0, SMILES O=C=O
- a soluble [acyl-carrier protein] (MNXM740695; metacycM:ACP), C14H25N3O8PS*2, charge -1, SMILES [*]N[C@@H](COP(=O)([O-])OCC(C)(C)[C@@H](O)C(=O)NCCC(=O)NCCS)C([*])=O
- an (8S)-8-methyldecanoyl-[acyl-carrier protein] (MNXM1133932; metacycM:8-Methyldecanoyl-ACPs), C25H45N3O9PS*2, charge -1, SMILES [*]N[C@@H](COP(=O)([O-])OCC(C)(C)[C@@H](O)C(=O)NCCC(=O)NCCSC(=O)CCCCCC[C@@H](C)CC)C([*])=O
- H(+) (MNXM1; mnx:PROTON), H, charge 1, SMILES [H+]
- a malonyl-[acp] (MNXM731939; metacycM:MALONYL-ACP), C17H26N3O11PS*2, charge -2, SMILES [*]N[C@@H](COP(=O)([O-])OCC(C)(C)[C@@H](O)C(=O)NCCC(=O)NCCSC(=O)CC(=O)[O-])C([*])=O
EC numbers: 2.3.1.179 (beta-ketoacyl-[acyl-carrier-protein] synthase II)

The same reaction in each source database:
- MetaCyc RXN-21625: an (8S)-8-methyldecanoyl-[acyl-carrier protein] + a malonyl-[acp] + H+ => a (10S)-10-methyl-3-oxododecanoyl-[acp] + CO2 + a soluble [acyl-carrier protein]
